QRICH1 (glutamine-rich 1)
Signalling relations curated in SPIKE. Organism: Homo sapiens.

- Interacts with: ATXN1 (Y2H) [PMID 16713569]